alpha-methylcinnamic acid
Homo sapiens, Comparative Toxicogenomics Database, MeSH C510582

Interactions in context:
- alpha-methylcinnamic acid inhibits the reaction [AKR1C1 protein affects the susceptibility to Oxaliplatin] (PMID 23933386)
- alpha-methylcinnamic acid inhibits the reaction [AKR1C3 protein affects the susceptibility to Oxaliplatin] (PMID 23933386)
